# Stat5b (signal transducer and activator of transcription 5B)

Organism: Mus musculus
Source: TRRUST v2
Content: regulatory links found by sentence-based text mining and checked by hand

Activated targets (2):
- Csn2 (casein beta): PMID 16584384
- Slc10a1 (solute carrier family 10 (sodium/bile acid cotransporter family), member 1): PMID 16584384

Targets, direction not stated (3):
- Ar (androgen receptor): PMID 19417088
- Ccnd2 (cyclin D2): PMID 12586844
- Dpf3 (double PHD fingers 3): PMID 24155890
